EC 3.1.4.3, phospholipase C (SABIO-RK enzyme)
Other names: phosphatidylcholine cholinephosphohydrolase; lipophosphodiesterase I; lecithinase C; Clostridium welchii alpha-toxin; Clostridium oedematiens beta- and gamma-toxins; lipophosphodiesterase C; phosphatidase C; heat-labile hemolysin; alpha-toxin
Class: Hydrolases > Acting on ester bonds > Phosphoric diester hydrolases

Reactions measured:
- H2O + Phosphatidylcholine <-> Choline phosphate + 1,2-Diacyl-sn-glycerol
- H2O + Phosphatidylglycerol <-> sn-Glycerol 3-phosphate + 1,2-Diacyl-sn-glycerol
- H2O + Phosphatidylethanolamine <-> Ethanolamine phosphate + 1,2-Diacyl-sn-glycerol
- H2O + 1-Phosphatidyl-D-myo-inositol <-> 1,2-Diacyl-sn-glycerol + 1D-myo-Inositol 1-phosphate
- H2O + Phosphatidylserine <-> 1,2-Diacyl-sn-glycerol + O-Phospho-L-serine